Regulator: ENY2 (ENY2 transcription and export complex 2 subunit)
Species: Homo sapiens
Database: CollecTRI2
Regulator class: transcription cofactor
Content: signed links from curated resources and from text mining of abstracts (ExTRI2); counts in brackets are statements of an increase or a decrease

Activated targets (2):
- LGALS1 (galectin 1): ExTRI2 (3 up, 0 down); PMID 16855026, 24911582, 19246994, 18923079, 23599000
- ARG1 (arginase 1): ExTRI2; PMID 23599000
